Pathway figure: Extrinsic and intrinsic pathways of apoptosis
Paper: Caspase Functions in Cell Death and Disease. David R. McIlwain, et al. Cold Spring Harb Perspect Biol. 2013 Apr;5(4):a008656. PMC3683896, Figure 2
Text mining of the figure suggests these Homo sapiens genes: BID, FADD, APAF1

Caption: Extrinsic and intrinsic pathways of apoptosis. The extrinsic apoptosis pathway is activated through the binding of a ligand to a death receptor, which in turn leads, with the help of the adapter proteins (FADD/TRADD), to recruitment, dimerization, and activation of caspase-8. Active caspase-8 then either initiates apoptosis directly by cleaving and thereby activating executioner caspase (-3, -6, -7), or activates the intrinsic apoptotic pathway through cleavage of BID to induce efficient cell death. The intrinsic or mitochondrial apoptosis pathway can be activated through various cellular stresses that lead to cytochrome c release from the mitochondria and the formation of the apoptosome, comprised of APAF1, cytochrome c, ATP, and caspase-9, resulting in the activation of caspase-9. Active caspase-9 then initiates apoptosis by cleaving and thereby activating executioner caspases.
